Reaction catalysed:
- N(6)-[(R)-lipoyl]-L-lysyl-[lipoyl-carrier protein] + 4-methyl-2-oxopentanoate + malonyl-[ACP] + 2 H(+) = 5-methyl-3-oxohexanoyl-[ACP] + N(6)-[(R)-dihydrolipoyl]-L-lysyl-[lipoyl-carrier protein] + 2 CO2
Rhea reactions: N(6)-[(R)-lipoyl]-L-lysyl-[lipoyl-carrier protein] + 4-methyl-2-oxopentanoate + malonyl-[ACP] + 2 H(+) = 5-methyl-3-oxohexanoyl-[ACP] + N(6)-[(R)-dihydrolipoyl]-L-lysyl-[lipoyl-carrier protein] + 2 CO2 (RHEA:84087)

This is EC 2.3.1.328, branched-chain 2-oxoacid:malonyl-[acyl-carrier protein] acyltransferase.
Class: Transferases (EC 2.-.-.-) > Acyltransferases (EC 2.3.-.-) > Transferring groups other than amino-acyl groups (EC 2.3.1.-)
Comments:
- The enzyme, characterized from an environmental DNA sample and expressed in Paraburkholderia graminis, is a complex enzyme whose purpose is to divert branched-chain 2-oxo acids to production of branched-chain N-acyl amino acids by producing branched 3-oxoacyl-[ACP] molecules.
- NasB accepts branched-chain 2-oxoacids such as 4-methyl-2-oxopentanoate, and catalyzes a decarboxylative transfer to a thiamine diphosphate cofactor, followed by a transfer to a lipoyl cofactor, and finally a second decarboxylative transfer to the malonyl-[ACP] acceptor.
- The products, such as 5-methyl-3-oxohexanoyl-[ACP], can be extended by the fatty acid synthase system to form branched long-chain fatty-acyl-[ACP] molecules, which serve as substrates for EC 2.3.1.327.
- During the reaction the lipoyl cofactor is reduced to dihydrolipoyl, which must be oxidized back to lipoyl by an unknown enzyme.
